MYO5B (Homo sapiens): relations recorded in Comparative Toxicogenomics Database
Pathway Commons computed the links between genes from records about chemicals. Many just mean that two genes share a chemical or a treatment in the cited papers.

MYO5B has its expression controlled by NOG [PMID 27188386].
MYO5B has its state changed by OGA.
MYO5B is affected by (+)-catechin [PMID 24763279]; 4,4'-sulfonyldiphenol [PMID 31601247]; Aflatoxin B2 alpha [PMID 30157460]; Arsenic Trioxide [PMID 22521957]; CGP 52608 [PMID 28238834]; Enterolactone [PMID 19167446]; N(alpha)-methyl-L-tryptophan [PMID 31054353]; aflatoxin B1 [PMID 21641981, 28458013]; all-trans-retinoic acid [PMID 21934132, 23724009]; benzo[a]pyrene [PMID 15034205, 20106945, 21632981, 26238291, 27901495, 30157460 and 1 more]; benzo[a]pyrene diol epoxide I [PMID 26238291]; bisphenol A [PMID 31601247]; caffeine [PMID 35688186]; calcitriol [PMID 21592394, 26485663]; cisplatin [PMID 27392435]; coumestrol [PMID 19167446]; cyclosporin A [PMID 25562108]; dorsomorphin [PMID 27188386]; doxorubicin [PMID 29803840]; entinostat [PMID 27188386]; enzyme inhibitor [PMID 23301498]; haloperidol [PMID 34122009]; methylmercury chloride [PMID 28001369]; panobinostat [PMID 27188386]; paracetamol [PMID 21420995, 33387578].
MYO5B is affected by sodium arsenite [PMID 29319823]; sunitinib [PMID 31533062]; testosterone [PMID 21592394]; trichostatin A [PMID 24935251]; triclosan [PMID 30510588]; valproic acid [PMID 23179753, 24383497, 25192806, 26272509, 27188386, 28001369 and 1 more].
MYO5B is in a complex with RORA.